Pathway figure: The Hedgehog Pathway in Chemoresistance of Gastrointestinal Cancers
Paper: The Role of the Hedgehog Pathway in Chemoresistance of Gastrointestinal Cancers. Yabing Liang, et al. Cells. 2021 Aug;10(8):2030. PMC8391142, F3
Candidate Homo sapiens genes, from OCR of the figure and alias matching: STAT3, BRD4, TET1, CHL1, SOX2, EIF5A, MTOR
Candidate Mus musculus genes, from OCR of the figure and alias matching: Stat3, Brd4, Tet1, Chl1, Sox2, Eif5a, Mtor

Caption: The HH pathway crosstalks with other signaling pathways in gastrointestinal cancers. The crosstalking of the canonical and non-canonical HH pathways with other pathways in drug resistance of gastrointestinal cancers are summarized. In gastrointestinal cancers, HO-1, ATK–mTOR, and EIF5A can activate the canonical HH pathway, while TET1 and CHL1 inhibit the canonical HH pathway. STAT3, MAP3K10, AKT, and BRD4 may activate the non-canonical HH pathway. Chemotherapy activates the HH pathway through different mechanisms. The active HH signaling increases expression of SOX2 and ABC transporters, promotes EMT, and induces drug resistance. Hedgehog (HH); heme oxygenase-1 (HO-1); mammalian target of rapamycin (mTOR); eukaryotic translation initiation factor 5A (EIF5A); signal transducer and activator of transcription 3 (STAT3); mitogen-activated protein kinase 10 (MAP3K10); bromodomain-containing protein 4(BRD4); ATP-binding cassette (ABC) transports; epithelial–mesenchymal transition (EMT).
